One subsystem of Salb-GEM, a genome-scale metabolic model of Streptomyces albus J1074: 40 reactions and 47 genes.
The model file names no subsystems; reactions are grouped by the subsystem or pathway that their identifiers have in BiGG, VMH, KEGG or MetaCyc, so a group may be only a fragment of its pathway.

1. N-acetylornithinase;acetylornithine deacetylase, EC 3.5.1.16
   N2-Acetyl-L-ornithine + H2O <=> Acetate + Ornithine  (cytoplasm)
   Genes: XNR_0442 or XNR_5151
   Note: Included by getModelFromHomology

2. ornithine transaminase, EC 2.6.1.13
   2-Oxoglutarate + Ornithine <=> L-Glutamate 5-semialdehyde + L-Glutamate  (cytoplasm)
   Genes: XNR_0264 or XNR_3902
   Note: Included by getModelFromHomology

3. glutamate-5-semialdehyde dehydrogenase, EC 1.2.1.41
   L-Glutamate 5-phosphate + H+ + NADPH <=> L-Glutamate 5-semialdehyde + NADP+ + Phosphate  (cytoplasm)
   Genes: XNR_4352
   Note: Included by getModelFromHomology

4. L-glutamate 5-semialdehyde dehydratase (spontaneous)
   L-Glutamate 5-semialdehyde <=> 1-Pyrroline-5-carboxylate + H2O + H+  (cytoplasm)
   Genes: none (spontaneous)
   Note: Included from gap-filling with RAVEN

5. 1-pyrroline-5-carboxylate dehydrogenase, EC 1.2.1.88
   1-Pyrroline-5-carboxylate + 2 H2O + NAD+ => L-Glutamate + H+ + NADH  (cytoplasm)
   Genes: XNR_1311 or XNR_2157
   Note: Included by getModelFromHomology

6. 4-aminobutyrate transaminase, EC 2.6.1.19
   4-Aminobutanoate + 2-Oxoglutarate <=> L-Glutamate + Succinic semialdehyde  (cytoplasm)
   Genes: XNR_1169
   Note: Included by getModelFromHomology

7. N-acetylglutamate synthase, EC 2.3.1.1
   Acetyl-CoA + L-Glutamate => N-Acetyl-L-glutamate + CoA + H+  (cytoplasm)
   Genes: XNR_3480 or XNR_5266
   Note: Included by getModelFromHomology

8. acetylglutamate kinase, EC 2.7.2.8
   N-Acetyl-L-glutamate + ATP => N-Acetyl-L-glutamyl 5-phosphate + ADP  (cytoplasm)
   Genes: XNR_5267
   Note: Included by getModelFromHomology

9. N-acetyl-g-glutamyl-phosphate reductase, EC 1.2.1.38
   N-Acetyl-L-glutamate 5-semialdehyde + NADP+ + Phosphate <=> N-Acetyl-L-glutamyl 5-phosphate + H+ + NADPH  (cytoplasm)
   Genes: XNR_5265
   Note: Included by getModelFromHomology

10. acetylornithine transaminase, EC 2.6.1.11
   N2-Acetyl-L-ornithine + 2-Oxoglutarate <=> N-Acetyl-L-glutamate 5-semialdehyde + L-Glutamate  (cytoplasm)
   Genes: XNR_5268
   Note: Included by getModelFromHomology

11. L-erythro-4-Hydroxyglutamate:2-oxoglutarate aminotransferase, EC 2.6.1.1
   2-Oxoglutarate + L-erythro-4-Hydroxyglutamate <=> 4-Hydroxy-2-oxoglutarate + L-Glutamate  (cytoplasm)
   Genes: XNR_3189 or XNR_3703
   Note: Included by getModelFromHomology

12. glutamate 5-kinase, EC 2.7.2.11
   ATP + L-Glutamate <=> ADP + L-Glutamate 5-phosphate  (cytoplasm)
   Genes: XNR_4350
   Note: Included by getModelFromHomology

13. Putrescine Transaminase, EC 2.6.1.82
   2-Oxoglutarate + Putrescine <=> 4-Aminobutanal + L-Glutamate  (cytoplasm)
   Genes: XNR_5268
   Note: Included by getModelFromHomology

14. Aminobutyraldehyde dehydrogenase, EC 1.2.1.3
   4-Aminobutanal + H2O + NAD+ => 4-Aminobutanoate + 2 H+ + NADH  (cytoplasm)
   Genes: XNR_1166 or XNR_1178 or XNR_3418 or XNR_3881 or XNR_4007 or XNR_5220
   Note: Included by getModelFromHomology

15. Succinate-semialdehyde dehydrogenase (NAD(P)+), EC 1.2.1.16
   H2O + NAD+ + Succinic semialdehyde => 2 H+ + NADH + Succinate  (cytoplasm)
   Genes: XNR_0307 or XNR_1486 or XNR_3817 or XNR_3881 or XNR_4663
   Note: Included by getModelFromHomology

16. succinate-semialdehyde dehydrogenase (NADP), EC 1.2.1.16, 1.2.1.79
   H2O + NADP+ + Succinic semialdehyde => 2 H+ + NADPH + Succinate  (cytoplasm)
   Genes: XNR_0307 or XNR_1486 or XNR_3817 or XNR_3881 or XNR_4663
   Note: Included by getModelFromHomology

17. pyrroline-5-carboxylate reductase, EC 1.5.1.2
   1-Pyrroline-5-carboxylate + 2 H+ + NADPH => NADP+ + L-Proline  (cytoplasm)
   Genes: XNR_3512
   Note: Included by getModelFromHomology

18. Proline dehydrogenase, EC 1.5.99.8
   FAD + L-Proline => 1-Pyrroline-5-carboxylate + FADH2 + H+  (cytoplasm)
   Genes: XNR_1312
   Note: Included by getModelFromHomology

19. L-Proline:NAD+ 5-oxidoreductase, EC 1.5.1.2
   NAD+ + L-Proline <=> 1-Pyrroline-5-carboxylate + H+ + NADH  (cytoplasm)
   Genes: XNR_1867
   Note: Additional reactions based on new genes from KEGG

20. Ornithine Decarboxylase, EC 4.1.1.17
   H+ + Ornithine => CO2 + Putrescine  (cytoplasm)
   Genes: XNR_1971
   Note: Included from gap-filling with RAVEN

21. spermidine synthase, EC 2.5.1.16
   S-Adenosylmethioninamine + Putrescine => 5-Methylthioadenosine + H+ + Spermidine  (cytoplasm)
   Genes: XNR_3191
   Note: Included by getModelFromHomology

22. 5'-methylthioadenosine phosphorylase, EC 2.4.2.28
   5-Methylthioadenosine + Phosphate <=> 5-Methylthio-5-deoxy-D-ribose 1-phosphate + Adenine  (cytoplasm)
   Genes: XNR_2135
   Note: Included by getModelFromHomology

23. 5-methylthioribose-1-phosphate isomerase, EC 5.3.1.23
   5-Methylthio-5-deoxy-D-ribose 1-phosphate <=> 5-Methylthio-5-deoxy-D-ribulose 1-phosphate  (cytoplasm)
   Genes: XNR_1896
   Note: Included by getModelFromHomology

24. methylthioadenosine nucleosidase, EC 3.2.2.9
   5-Methylthioadenosine + H2O <=> Adenine + 5-Methylthio-D-ribose  (cytoplasm)
   Note: Included from gap-filling with RAVEN

25. acetyl-CoA:putrescine N-acetyltransferase, EC 2.3.1.57
   Acetyl-CoA + Putrescine <=> CoA + N-Acetylputrescine  (cytoplasm)
   Genes: XNR_2505
   Note: Additional reactions based on new genes from KEGG

26. N-Acetylputrescine:oxygen oxidoreductase(deaminating)(flavin-containing), EC 1.4.3.4
   H2O + O2 + N-Acetylputrescine <=> Hydrogen peroxide + 4-acetamidobutanal + Ammonium  (cytoplasm)
   Genes: XNR_5488
   Note: Additional reactions based on new genes from KEGG

27. 4-acetamidobutanal dehydrogenase, EC 1.2.1.3
   H2O + 4-acetamidobutanal + NAD+ => 4-acetamidobutanoate + 2 H+ + NADH  (cytoplasm)
   Genes: XNR_0363 or XNR_1166 or XNR_1178 or XNR_1185 or XNR_3418 or XNR_3817 or XNR_3881 or XNR_4007 or XNR_5220
   Note: Included by getModelFromHomology

28. agmatinase, EC 3.5.3.11
   Agmatine + H2O => Putrescine + Urea  (cytoplasm)
   Genes: XNR_4224
   Note: Included by getModelFromHomology

29. guanidinobutyramidase, EC 3.5.1.4
   4-guanidinobutyramide + H2O => 4-guanidinobutanoate + Ammonium  (cytoplasm)
   Genes: XNR_0864 or XNR_5487
   Note: Included by getModelFromHomology

30. guanidinobutyrase;guanidinobutyrate amidinohydrolase, EC 3.5.3.7
   4-guanidinobutanoate + H2O => 4-Aminobutanoate + Urea  (cytoplasm)
   Genes: XNR_4224
   Note: Included by getModelFromHomology

31. aminopeptidase (pro-gly), EC 3.4.11.2
   H2O + L-Prolinylglycine => Glycine + L-Proline  (cytoplasm)
   Genes: XNR_4303 or XNR_4308 or XNR_4863
   Note: Included by getModelFromHomology

32. argininosuccinate synthase, EC 6.3.4.5
   L-Aspartate + ATP + L-Citrulline => AMP + N(omega)-(L-Arginino)succinate + H+ + Diphosphate  (cytoplasm)
   Genes: XNR_1514
   Note: Included by getModelFromHomology

33. argininosuccinate lyase, EC 4.3.2.1
   N(omega)-(L-Arginino)succinate <=> L-Arginine + Fumarate  (cytoplasm)
   Genes: XNR_5276
   Note: Included by getModelFromHomology

34. carbamoyl-phosphate synthase (glutamine-hydrolysing), EC 6.3.5.5
   2 ATP + L-Glutamine + H2O + Bicarbonate => 2 ADP + Carbamoyl phosphate + L-Glutamate + 2 H+ + Phosphate  (cytoplasm)
   Genes: XNR_5368 and XNR_5367
   Note: Included by getModelFromHomology

35. adenosylmethionine decarboxylase, EC 4.1.1.50
   S-Adenosyl-L-methionine + H+ => S-Adenosylmethioninamine + CO2  (cytoplasm)
   Note: Included from gap-filling with RAVEN

36. aminopropylcadaverine synthase, EC 2.5.1.16
   1,5-Diaminopentane + S-Adenosylmethioninamine => 5-Methylthioadenosine + H+ + N-3-aminopropyl-1,5-diaminopentane  (cytoplasm)
   Genes: XNR_3191
   Note: Included by getModelFromHomology

37. L-hydroxyproline reductase (NADP), EC 1.5.1.2
   L-1-Pyrroline-3-hydroxy-5-carboxylate + 2 H+ + NADPH => trans-4-Hydroxy-L-proline + NADP+  (cytoplasm)
   Genes: XNR_3512
   Note: Included by getModelFromHomology

38. trans-4-Hydroxy-L-proline:NAD+ 5-oxidoreductase, EC 1.5.1.2
   trans-4-Hydroxy-L-proline + NAD+ <=> L-1-Pyrroline-3-hydroxy-5-carboxylate + H+ + NADH  (cytoplasm)
   Genes: XNR_1867
   Note: Additional reactions based on new genes from KEGG

39. L-1-pyrroline-3-hydroxy-5-carboxylate dehydrogenase, EC 1.2.1.88
   L-1-Pyrroline-3-hydroxy-5-carboxylate + 2 H2O + NAD+ => L-erythro-4-Hydroxyglutamate + H+ + NADH  (cytoplasm)
   Genes: XNR_1311 or XNR_2157
   Note: Included by getModelFromHomology

40. 1-pyrroline-5-carboxylate dehydrogenase, EC 1.2.1.88
   L-1-Pyrroline-3-hydroxy-5-carboxylate + 2 H2O + NADP+ => L-erythro-4-Hydroxyglutamate + H+ + NADPH  (cytoplasm)
   Genes: XNR_1311
   Note: Included by getModelFromHomology

Subsystem: Arginine and proline metabolism